iRC1080: Transport, mitochondria
Organism: Chlamydomonas reinhardtii
113 reactions and 60 genes.

- D-Glycerate 2-phosphate [cytosol] <=> D-Glycerate 2-phosphate [mitochondria]. Glycerate transport, mitochondria, no gene assigned.
- 3-(4-Hydroxyphenyl)pyruvate [cytosol] + H+ [cytosol] <=> 3-(4-Hydroxyphenyl)pyruvate [mitochondria] + H+ [mitochondria]. 3  4 hydroxyphenyl pyruvate mitochondrial transport via proton symport, no gene assigned.
- (S)-3-Methyl-2-oxopentanoate [cytosol] <=> (S)-3-Methyl-2-oxopentanoate [mitochondria]. 3 Methyl 2 oxopentanoate transport  diffusion  mitochondrial, no gene assigned.
- 1-Aminocyclopropane-1-carboxylate [cytosol] <=> 1-Aminocyclopropane-1-carboxylate [mitochondria]. 1-Aminocyclopropane-1-carboxylate transport, mitochondria, no gene assigned.
- (R)-2,3-Dihydroxy-3-methylbutanoate [cytosol] <=> (R)-2,3-Dihydroxy-3-methylbutanoate [mitochondria]. 2,3-Dihydroxy-3-methylbutanoate transport, mitochondria, no gene assigned.
- 2-Dehydropantoate [cytosol] <=> 2-Dehydropantoate [mitochondria]. 2 Dehydropantoate mitochondrial transport, no gene assigned.
- 4-Aminobutanoate [cytosol] <=> 4-Aminobutanoate [mitochondria]. 4 aminobutanoate mitochondrial transport via diffusion, no gene assigned.
- 4-Aminobutanoate [cytosol] + H+ [cytosol] => 4-Aminobutanoate [mitochondria] + H+ [mitochondria]. Gamma-aminobutyric acid permease, mitochondrial, encoded by CRv4_Au5_s4_g11803_t1.
- H+ [cytosol] + 5,10-Methenyltetrahydrofolate [cytosol] <=> H+ [mitochondria] + 5,10-Methenyltetrahydrofolate [mitochondria]. 5,10-Methenyltetrahydrofolate uptake carrier, mitochondria, encoded by CRv4_Au5_s1_g1126_t1.
- L-Methionine [cytosol] <=> L-Methionine [mitochondria]. Methionine transport, mitochondria, no gene assigned.
- 4-Methyl-2-oxopentanoate [cytosol] <=> 4-Methyl-2-oxopentanoate [mitochondria]. 4-Methyl-2-oxopentanoate transport via diffusion, mitochondria, no gene assigned.
- H+ [cytosol] + 5,10-Methylenetetrahydrofolate [cytosol] <=> H+ [mitochondria] + 5,10-Methylenetetrahydrofolate [mitochondria]. 5,10-Methylenetetrahydrofolate uptake carrier, mitochondria, encoded by CRv4_Au5_s1_g1126_t1.
- ATP [mitochondria] + H2O [mitochondria] + Sodium [mitochondria] => ADP [mitochondria] + H+ [mitochondria] + Sodium [cytosol] + Phosphate [mitochondria]. Na+-translocating F-type ATPase, mitochondrial (EC 3.6.3.15, 3.6.3.7), encoded by (CRv4_Au5_s17_g7007_t1 and CRv4_Au5_s10_g33_t1) or (CRv4_Au5_s17_g7007_t1 and CRv4_Au5_s2_g9136_t1).
- H+ [mitochondria] + Sodium [cytosol] <=> H+ [cytosol] + Sodium [mitochondria]. Na+/H+ antiporter, mitochondrial, encoded by CRv4_Au5_s16_g6479_t1 or CRv4_Au5_s2_g9429_t1.
- 5-Formyltetrahydrofolate [cytosol] + H+ [cytosol] <=> 5-Formyltetrahydrofolate [mitochondria] + H+ [mitochondria]. 5-Formyltetrahydrofolate uptake carrier, mitochondria, encoded by CRv4_Au5_s1_g1126_t1.
- Sodium [cytosol] <=> Sodium [mitochondria]. Voltage-sensitive Na+ channel, mitochondrial, encoded by CRv4_Au5_s16_g6362_t1.
- NADH [cytosol] => NADH [mitochondria]. Nadh transport, mitochondrial, no gene assigned.
- NAD+ [cytosol] <=> NAD+ [mitochondria]. Nad transport, mitochondrial, no gene assigned.
- H+ [cytosol] + Ammonium [cytosol] <=> H+ [mitochondria] + Ammonium [mitochondria]. Ammonia transport, mitochondria, no gene assigned.
- O2 [cytosol] <=> O2 [mitochondria]. O2 transport  diffusion, no gene assigned.
- 5-Methylthioadenosine [cytosol] <=> 5-Methylthioadenosine [mitochondria]. 5-Methylthioadenosine transport via diffusion, mitochondria, no gene assigned.
- Isocitrate [mitochondria] + Oxaloacetate [cytosol] <=> Isocitrate [cytosol] + Oxaloacetate [mitochondria]. Dicarboxylate/tricarboxylate carrier (oaa:icit), mitochondrial, encoded by CRv4_Au5_s16_g6506_t1.
- Isocitrate [mitochondria] + L-Malate [cytosol] <=> Isocitrate [cytosol] + L-Malate [mitochondria]. Dicarboxylate/tricarboxylate carrier (mal:icit), mitochondrial, encoded by CRv4_Au5_s16_g6506_t1.
- 2-Oxoglutarate [cytosol] + Isocitrate [mitochondria] <=> 2-Oxoglutarate [mitochondria] + Isocitrate [cytosol]. Dicarboxylate/tricarboxylate carrier (akg:icit), mitochondrial, encoded by CRv4_Au5_s16_g6506_t1.
- 2-Oxoglutarate [mitochondria] + Oxaloacetate [cytosol] <=> 2-Oxoglutarate [cytosol] + Oxaloacetate [mitochondria]. Dicarboxylate/tricarboxylate carrier (oaa:akg), mitochondrial, encoded by CRv4_Au5_s16_g6506_t1.
- 2-Oxoglutarate [cytosol] + Sodium [cytosol] <=> 2-Oxoglutarate [mitochondria] + Sodium [mitochondria]. 2-oxoglutarate transport to mitochondriat by sodium-ion symport, no gene assigned.
- 2-Oxoglutarate [cytosol] + Citrate [mitochondria] <=> 2-Oxoglutarate [mitochondria] + Citrate [cytosol]. Dicarboxylate/tricarboxylate carrier (akg:cit), mitochondrial, encoded by CRv4_Au5_s16_g6506_t1.
- 2-Oxoglutarate [mitochondria] + L-Malate [cytosol] <=> 2-Oxoglutarate [cytosol] + L-Malate [mitochondria]. Dicarboxylate/tricarboxylate carrier (mal:akg), mitochondrial, encoded by CRv4_Au5_s16_g6506_t1.
- L-Malate [mitochondria] + Oxaloacetate [cytosol] <=> L-Malate [cytosol] + Oxaloacetate [mitochondria]. Dicarboxylate/tricarboxylate carrier (mal:oaa), mitochondrial, encoded by CRv4_Au5_s16_g6506_t1.
- L-Malate [cytosol] + Succinate [mitochondria] <=> L-Malate [mitochondria] + Succinate [cytosol]. Dicarboxylate transport, mitochondrial, no gene assigned.
- L-Malate [cytosol] + Sodium [cytosol] <=> L-Malate [mitochondria] + Sodium [mitochondria]. L-malate transport to mitochondria by sodium-ion symport, no gene assigned.
- Citrate [cytosol] + L-Malate [mitochondria] <=> Citrate [mitochondria] + L-Malate [cytosol]. Citrate transport  mitochondrial, encoded by CRv4_Au5_s16_g6506_t1.
- Citrate [mitochondria] + Oxaloacetate [cytosol] <=> Citrate [cytosol] + Oxaloacetate [mitochondria]. Dicarboxylate/tricarboxylate carrier (oaa:cit), mitochondrial, encoded by CRv4_Au5_s16_g6506_t1.
- Citrate [cytosol] + Isocitrate [mitochondria] <=> Citrate [mitochondria] + Isocitrate [cytosol]. Citrate transport  mitochondrial, encoded by CRv4_Au5_s16_g6506_t1.
- Fumarate [mitochondria] + Succinate [cytosol] <=> Fumarate [cytosol] + Succinate [mitochondria]. Succinate fumarate transport  mitochondrial, encoded by CRv4_Au5_s6_g12602_t1.
- Acetoacetate [cytosol] <=> Acetoacetate [mitochondria]. Acetoacetate transport via diffusion, mitochondria, no gene assigned.
- Protoheme C34H30FeN4O4 [mitochondria] <=> Protoheme C34H30FeN4O4 [cytosol]. Protoheme transport (mitochondria), no gene assigned.
- Acetyl-CoA [cytosol] + CoA [mitochondria] <=> Acetyl-CoA [mitochondria] + CoA [cytosol]. Acetyl-CoA:CoA antiporter, mitochondrial, encoded by CRv4_Au5_s7_g14228_t1.
- Phosphate [cytosol] <=> Phosphate [mitochondria]. Phosphate carrier, mitochondrial, encoded by CRv4_Au5_s3_g10596_t1.
- Sodium [cytosol] + Phosphate [cytosol] <=> Sodium [mitochondria] + Phosphate [mitochondria]. Pi:Na+ symporter, mitochondrial, encoded by CRv4_Au5_s1_g2299_t1 or CRv4_Au5_s12_g2868_t1 or CRv4_Au5_s12_g2906_t1 or CRv4_Au5_s2_g9693_t1 or CRv4_Au5_s2_g9695_t1 or CRv4_Au5_s26_g9996_t1 or CRv4_Au5_s26_g9997_t1.
- O-Acetyl-L-serine [mitochondria] => O-Acetyl-L-serine [cytosol]. Efflux pump for O-acetylserine, mitochondria, encoded by CRv4_Au5_s12_g3233_t1.
- H+ [cytosol] + Phosphate [cytosol] <=> H+ [mitochondria] + Phosphate [mitochondria]. Phosphate transporter  mitochondrial, encoded by CRv4_Au5_s16_g6787_t1 or CRv4_Au5_s16_g6789_t1 or CRv4_Au5_s2_g8307_t1 or CRv4_Au5_s2_g9694_t1.
- Palmitoyl-CoA (n-C16:0CoA) [mitochondria] <=> Palmitoyl-CoA (n-C16:0CoA) [cytosol]. Palmitoyl-CoA transport (mitochondria), no gene assigned.
- Acetate [cytosol] <=> Acetate [mitochondria]. Acetate transport  mitochondrial, no gene assigned.
- (R)-Pantothenate [cytosol] <=> (R)-Pantothenate [mitochondria]. Pantothentate transport, mitochondria, no gene assigned.
- Adenosine [cytosol] <=> Adenosine [mitochondria]. Equilibrative nucleoside transporter, mitochondrial, encoded by CRv4_Au5_s1_g2400_t1.
- Propionate (n-C3:0) [cytosol] <=> Propionate (n-C3:0) [mitochondria]. Propanoate transport, mitochondria, no gene assigned.
- Propanoyl-CoA [cytosol] <=> Propanoyl-CoA [mitochondria]. Propanoyl-CoA transport, mitochondria, no gene assigned.
- Sodium [cytosol] + L-Proline [cytosol] <=> Sodium [mitochondria] + L-Proline [mitochondria]. Proline/Na+ symporter, mitochondrial, encoded by CRv4_Au5_s2_g9042_t1 or CRv4_Au5_s6_g12862_t1.
- H+ [cytosol] + L-Proline [cytosol] <=> H+ [mitochondria] + L-Proline [mitochondria]. Proline/H+ symporter, mitochondrial, encoded by CRv4_Au5_s2_g9042_t1 or CRv4_Au5_s6_g12862_t1.
- H+ [cytosol] + Putrescine [cytosol] => H+ [mitochondria] + Putrescine [mitochondria]. Putrecine:proton symporter (irreversible), mitochondria, encoded by CRv4_Au5_s6_g13244_t1.
- Pyruvate [cytosol] <=> Pyruvate [mitochondria]. Pyruvate transport by free diffusion, mitochondrial, no gene assigned.
- Selenite [cytosol] <=> Selenite [mitochondria]. Selenite transport via diffusion, mitochondria, no gene assigned.
- Sodium [cytosol] + L-Serine [cytosol] <=> Sodium [mitochondria] + L-Serine [mitochondria]. Neutral amino acid transporter (ser-L), mitochondrial, encoded by CRv4_Au5_s2_g9042_t1.
- H+ [cytosol] + L-Serine [cytosol] <=> H+ [mitochondria] + L-Serine [mitochondria]. Serine mitochondrial transport via proton symport, encoded by CRv4_Au5_s1_g1788_t1 or CRv4_Au5_s7_g14019_t1.
- Beta-Alanine [cytosol] <=> Beta-Alanine [mitochondria]. Beta-alanine transport, mitochondria, no gene assigned.
- Sodium [cytosol] + Sulfate [cytosol] <=> Sodium [mitochondria] + Sulfate [mitochondria]. Sulfate:Na+ symporter, mitochondrial, encoded by CRv4_Au5_s10_g542_t1 or CRv4_Au5_s10_g542_t2 or CRv4_Au5_s12_g3125_t1.
- L-Alanine [cytosol] + Sodium [cytosol] <=> L-Alanine [mitochondria] + Sodium [mitochondria]. Neutral amino acid transporter (ala-L), mitochondrial, encoded by CRv4_Au5_s2_g9042_t1.
- L-Alanine [cytosol] + H+ [cytosol] <=> L-Alanine [mitochondria] + H+ [mitochondria]. Amino acid transporter (ala-L), mitochondrial, encoded by CRv4_Au5_s1_g1788_t1 or CRv4_Au5_s7_g14019_t1.
- H+ [cytosol] + Spermidine [cytosol] => H+ [mitochondria] + Spermidine [mitochondria]. Spermidine:proton symporter (irreversible), mitochondria, encoded by CRv4_Au5_s6_g13244_t1.
- H+ [mitochondria] + Spermidine [cytosol] <=> H+ [cytosol] + Spermidine [mitochondria]. Spermidine:proton antiporter (reversible), mitochondria, encoded by CRv4_Au5_s11_g2503_t1.
- H+ [cytosol] + 5,6,7,8-Tetrahydrofolate [cytosol] <=> H+ [mitochondria] + 5,6,7,8-Tetrahydrofolate [mitochondria]. Tetrahydrofolate uptake carrier, mitochondria, encoded by CRv4_Au5_s1_g1126_t1.
- Allantoin [cytosol] + H+ [cytosol] <=> Allantoin [mitochondria] + 2 H+ [mitochondria]. Allantoin permease, mitochondrial, encoded by CRv4_Au5_s2_g9288_t1.
- Sodium [cytosol] + L-Threonine [cytosol] <=> Sodium [mitochondria] + L-Threonine [mitochondria]. Neutral amino acid transporter (thr-L), mitochondrial, encoded by CRv4_Au5_s2_g9042_t1.
- H+ [cytosol] + L-Threonine [cytosol] <=> H+ [mitochondria] + L-Threonine [mitochondria]. Threonine mitochondrial transport via proton symport, encoded by CRv4_Au5_s1_g1788_t1 or CRv4_Au5_s7_g14019_t1.
- ATP [cytosol] + H2O [cytosol] + Thiosulfate [cytosol] => ADP [cytosol] + H+ [cytosol] + Phosphate [cytosol] + Thiosulfate [mitochondria]. Thiosulfate porter, mitochondria (EC 3.6.3.25), encoded by (CRv4_Au5_s6_g12536_t1 and CRv4_Au5_s7_g14404_t1) or (CRv4_Au5_s6_g12536_t1 and CRv4_Au5_s14_g5398_t1) or (CRv4_Au5_s6_g12536_t1 and CRv4_Au5_s6_g12873_t1).
- H+ [cytosol] + L-Tyrosine [cytosol] <=> H+ [mitochondria] + L-Tyrosine [mitochondria]. Tyrosine mitochondrial transport via proton symport, encoded by CRv4_Au5_s13_g4507_t1.
- UDP [cytosol] <=> UDP [mitochondria]. Udp intracellular transport, mitochondria, no gene assigned.
- H+ [cytosol] + Urate [cytosol] <=> H+ [mitochondria] + Urate [mitochondria]. Urate permease, mitochondrial, encoded by CRv4_Au5_s10_g312_t1 or CRv4_Au5_s10_g313_t1 or CRv4_Au5_s10_g494_t1 or CRv4_Au5_s10_g498_t2.
- Sodium [cytosol] + Urea CH4N2O [cytosol] <=> Sodium [mitochondria] + Urea CH4N2O [mitochondria]. Urea active transporter, mitochondrial, encoded by CRv4_Au5_s17_g7115_t1 or CRv4_Au5_s8_g14669_t1 or CRv4_Au5_s8_g14670_t1.
- UTP [cytosol] <=> UTP [mitochondria]. Utp transport, mitochondria, no gene assigned.
- Allantoate [cytosol] <=> Allantoate [mitochondria]. Allantoate transport via diffusion, mitochondria, no gene assigned.
- H+ [cytosol] + L-Valine [cytosol] <=> H+ [mitochondria] + L-Valine [mitochondria]. Valine reversible mitochondrial transport via proton symport, encoded by CRv4_Au5_s1_g1788_t1 or CRv4_Au5_s7_g14019_t1.
- S-Adenosylmethioninamine [cytosol] <=> S-Adenosylmethioninamine [mitochondria]. S-Adenosylmethioninamine transport via diffusion, mitochondria, no gene assigned.
- S-Adenosyl-L-homocysteine [mitochondria] + S-Adenosyl-L-methionine [cytosol] <=> S-Adenosyl-L-homocysteine [cytosol] + S-Adenosyl-L-methionine [mitochondria]. S-Adenosyl-L-methionine reversible transport, mitochondrial, encoded by CRv4_Au5_s6_g13125_t1.
- L-Asparagine [cytosol] + Sodium [cytosol] <=> L-Asparagine [mitochondria] + H+ [mitochondria] + Sodium [mitochondria]. Asparagine/Na+ symporter, mitochondrial, encoded by CRv4_Au5_s2_g9042_t1.
- L-Asparagine [cytosol] + H+ [cytosol] <=> L-Asparagine [mitochondria] + 2 H+ [mitochondria]. Asparagine/H+ symporter, mitochondrial, encoded by CRv4_Au5_s13_g4507_t1.
- L-Aspartate [cytosol] + Sodium [cytosol] <=> L-Aspartate [mitochondria] + Sodium [mitochondria]. Aspartate:Na+ symporter, mitochondrial, encoded by CRv4_Au5_s10_g767_t1.
- L-Aspartate [cytosol] + H+ [cytosol] <=> L-Aspartate [mitochondria] + H+ [mitochondria]. Aspartate mitochondrial transport via proton symport, encoded by CRv4_Au5_s6_g12686_t1.
- ADP [mitochondria] + ATP [cytosol] + 3 H+ [mitochondria] => ADP [cytosol] + ATP [mitochondria] + 3 H+ [cytosol]. ADP/ATP transporter, mitochondrial, encoded by CRv4_Au5_s6_g13541_t1 or CRv4_Au5_s9_g15209_t1 or CRv4_Au5_s9_g15368_t1.
- L-Citrulline [mitochondria] <=> L-Citrulline [cytosol]. Citrulline transport via diffusion, mitochondria, no gene assigned.
- CO2 [cytosol] <=> CO2 [mitochondria]. CO2 transport  diffusion   mitochondrial, no gene assigned.
- CoA [cytosol] <=> CoA [mitochondria]. CoA transporter  mitochondrial   irreversible, no gene assigned.
- DADP [mitochondria] + DATP [cytosol] <=> DADP [cytosol] + DATP [mitochondria]. Deoxynucleotide carrier (datp), mitochondrial, encoded by CRv4_Au5_s19_g8092_t1.
- DCDP [mitochondria] + DCTP [cytosol] <=> DCDP [cytosol] + DCTP [mitochondria]. Deoxynucleotide carrier (dctp), mitochondrial, encoded by CRv4_Au5_s19_g8092_t1.
- DGDP [cytosol] + DGTP [mitochondria] <=> DGDP [mitochondria] + DGTP [cytosol] + H+ [mitochondria]. Deoxynucleotide carrier (dgtp), mitochondrial, encoded by CRv4_Au5_s19_g8092_t1.
- (S)-Dihydroorotate [cytosol] <=> (S)-Dihydroorotate [mitochondria] + H+ [mitochondria]. (S)-Dihydroorotate transport via diffusion, mitochondria, no gene assigned.
- H+ [cytosol] + D-Lactate [cytosol] <=> H+ [mitochondria] + D-Lactate [mitochondria]. D lactate transport  mitochondrial, no gene assigned.
- DTDP [mitochondria] + DTTP [cytosol] <=> DTDP [cytosol] + DTTP [mitochondria]. Deoxynucleotide carrier (dttp), mitochondrial, encoded by CRv4_Au5_s19_g8092_t1.
- Ethanol [cytosol] <=> Ethanol [mitochondria]. Ethanol transport to mitochondria  diffusion, no gene assigned.
- Butanoyl-CoA [cytosol] <=> Butanoyl-CoA [mitochondria]. Butanoyl-CoA transport (mitochondria), no gene assigned.
- FADH2 [cytosol] <=> FADH2 [mitochondria]. FADH2 transport, mitochondria, no gene assigned.
- FAD [cytosol] <=> FAD [mitochondria]. FAD transport by free diffusion, mitochondria, no gene assigned.
- Formate [mitochondria] + H+ [mitochondria] => Formate [cytosol] + H+ [cytosol]. Formate transport out via proton symport, mitochondrial, encoded by CRv4_Au5_s1_g1213_t1 or CRv4_Au5_s3_g11354_t1 or CRv4_Au5_s7_g14150_t1.
- Farnesyl diphosphate [cytosol] <=> Farnesyl diphosphate [mitochondria]. Farnesyl diphosphate transport  mitochondrial, no gene assigned.
- L-Glutamine [cytosol] + H+ [cytosol] => L-Glutamine [mitochondria] + H+ [mitochondria]. Vacuolar amino acid transporter (gln-L), mitochondrial, encoded by CRv4_Au5_s13_g4507_t1.
- Glycolate [cytosol] <=> Glycolate [mitochondria]. Glycolate transport, mitochondria, no gene assigned.
- Glycine [cytosol] + Sodium [cytosol] <=> Glycine [mitochondria] + Sodium [mitochondria]. Neutral amino acid transporter (gly), mitochondrial, encoded by CRv4_Au5_s2_g9042_t1.
- Glycine [cytosol] + H+ [cytosol] <=> Glycine [mitochondria] + H+ [mitochondria]. Glycine mitochondrial transport via proton symport, encoded by CRv4_Au5_s1_g1788_t1 or CRv4_Au5_s7_g14019_t1.
- GMP [cytosol] <=> GMP [mitochondria] + H+ [mitochondria]. GMP transport, mitochondria, no gene assigned.
- Hydrogen peroxide [cytosol] <=> Hydrogen peroxide [mitochondria]. Hydrogen peroxide transport via diffusion, mitochondria, no gene assigned.
- H2O [cytosol] <=> H2O [mitochondria]. H2O transport  mitochondrial, encoded by CRv4_Au5_s12_g4049_t1 or CRv4_Au5_s17_g7269_t1.
- Hydrogen [cytosol] <=> Hydrogen [mitochondria]. Hydrogen transport, mitochondria, no gene assigned.
- H+ [cytosol] + Bicarbonate [cytosol] => H+ [mitochondria] + Bicarbonate [mitochondria]. Hco3 transport, mitochondria, no gene assigned.
- L-Homocysteine [cytosol] <=> L-Homocysteine [mitochondria]. Homocysteine transport, mitochondria, no gene assigned.
- Hydroxymethylglutaryl CoA C27H39N7O20P3S [cytosol] <=> Hydroxymethylglutaryl CoA C27H39N7O20P3S [mitochondria]. Hydroxymethylglutaryl CoA reversible mitochondrial transport, no gene assigned.
- H+ [cytosol] + L-Isoleucine [cytosol] <=> H+ [mitochondria] + L-Isoleucine [mitochondria]. Vacuolar amino acid transporter (ile-L), mitochondrial, encoded by CRv4_Au5_s13_g4507_t1.
- H+ [cytosol] + L-Leucine [cytosol] <=> H+ [mitochondria] + L-Leucine [mitochondria]. Vacuolar amino acid transporter (leu-L), mitochondrial, encoded by CRv4_Au5_s13_g4507_t1.
- L-Arginine [mitochondria] + Ornithine [cytosol] <=> L-Arginine [cytosol] + Ornithine [mitochondria]. Mitochondrial basic amino acid transporter, orn for arg-L, encoded by CRv4_Au5_s20_g8200_t1.
- L-Arginine [cytosol] <=> L-Arginine [mitochondria]. Arginine transport, mitochondria, no gene assigned.
- 4-Aminobutanoate [cytosol] + L-Glutamate [mitochondria] => 4-Aminobutanoate [mitochondria] + L-Glutamate [cytosol]. Glutamate:gamma-aminobutyrate antiporter, mitochondrial irreversible, encoded by CRv4_Au5_s6_g13244_t1.
- L-Glutamate [cytosol] + Sodium [cytosol] <=> L-Glutamate [mitochondria] + Sodium [mitochondria]. Glutamate:Na+ symporter, mitochondrial, encoded by CRv4_Au5_s10_g767_t1.
- L-Glutamate [cytosol] + H+ [cytosol] <=> L-Glutamate [mitochondria] + H+ [mitochondria]. Amino acid transporter (glu-L), mitochondrial, encoded by CRv4_Au5_s6_g12686_t1.